23S rRNA (adenine(2085)-N(6))-dimethyltransferase
Rhea reaction RHEA:42784

Enzyme classification: EC 2.1.1.184, 23S rRNA (adenine(2085)-N(6))-dimethyltransferase
Equation: adenosine(2085) in 23S rRNA + 2 S-adenosyl-L-methionine = N(6)-dimethyladenosine(2085) in 23S rRNA + 2 S-adenosyl-L-homocysteine + 2 H(+)
Left side:
- adenosine(2085) in 23S rRNA: GENERIC:10238; reactive part AMP residue (CHEBI:74411, position 2085)
- 2 x S-adenosyl-L-methionine [S-adenosyl-L-methionine zwitterion]: CHEBI:59789; formula C15H23N6O5S, charge 1; SMILES C[S+](CC[C@H]([NH3+])C(=O)[O-])C[C@H]1O[C@@H](n2cnc3c(N)ncnc32)[C@H](O)[C@@H]1O
Right side:
- N(6)-dimethyladenosine(2085) in 23S rRNA: GENERIC:10237; reactive part N(6)-dimethyladenosine 5'-phosphate residue (CHEBI:74493, position 2085)
- 2 x S-adenosyl-L-homocysteine [S-adenosyl-L-homocysteine zwitterion]: CHEBI:57856; formula C14H20N6O5S, charge 0; SMILES Nc1ncnc2c1ncn2[C@@H]1O[C@H](CSCC[C@H]([NH3+])C(=O)[O-])[C@@H](O)[C@H]1O
- 2 x H(+) [hydron]: CHEBI:15378; formula H, charge 1; SMILES [H+]
Reaction SMILES (left to right): *O[C@H]1[C@@H](O)[C@H](N2C=NC3=C2N=CN=C3N)O[C@@H]1COP(*)(=O)[O-].C[S+](CC[C@H]([NH3+])C(=O)[O-])C[C@H]1O[C@@H](N2C=NC3=C2N=CN=C3N)[C@H](O)[C@@H]1O.C[S+](CC[C@H]([NH3+])C(=O)[O-])C[C@H]1O[C@@H](N2C=NC3=C2N=CN=C3N)[C@H](O)[C@@H]1O>>*O[C@H]1[C@@H](O)[C@H](N2C=NC3=C2N=CN=C3N(C)C)O[C@@H]1COP(*)(=O)[O-].NC1=NC=NC2=C1N=CN2[C@@H]1O[C@H](CSCC[C@H]([NH3+])C(=O)[O-])[C@@H](O)[C@H]1O.NC1=NC=NC2=C1N=CN2[C@@H]1O[C@H](CSCC[C@H]([NH3+])C(=O)[O-])[C@@H](O)[C@H]1O.[H+].[H+]
Status: approved, chemically balanced.
Gene Ontology function: GO:0052910 23S rRNA (adenine(2085)-N(6))-dimethyltransferase activity
Cross-references: MetaCyc RXN-11597; KEGG R10716

Enzymes curated in Swiss-Prot (18 proteins, 15 organisms):
- Bacillus subtilis: ermC', rRNA adenine N-6-methyltransferase (P13956)
- Clostridium perfringens: ermBP, rRNA adenine N-6-methyltransferase (P0A4D6)
- Enterococcus faecalis (Streptococcus faecalis): ermBP, rRNA adenine N-6-methyltransferase (P0A4D5)
- Enterococcus faecalis (strain ATCC 700802 / V583): ermB, rRNA adenine N-6-methyltransferase (P20173)
- Escherichia coli: ermBC, rRNA adenine N-6-methyltransferase (P10738)
- Limosilactobacillus reuteri (Lactobacillus reuteri): ermGT, rRNA adenine N-6-methyltransferase (Q00014)
- Saccharopolyspora erythraea (strain ATCC 11635 / DSM 40517 / JCM 4748 / NBRC 13426 / NCIMB 8594 / NRRL 2338): ermE, rRNA adenine N-6-methyltransferase (P07287)
- Staphylococcus aureus: ermC, rRNA adenine N-6-methyltransferase (P02979); ermA, rRNA adenine N-6-methyltransferase (P0A0H3); ermC, rRNA adenine N-6-methyltransferase (P13957); ermC, rRNA adenine N-6-methyltransferase (P13978)
- Staphylococcus aureus (strain MRSA252): ermA1, rRNA adenine N-6-methyltransferase (Q6GKQ0)
- Staphylococcus aureus (strain Mu50 / ATCC 700699): ermA1, rRNA adenine N-6-methyltransferase (P0A0H1)
- Staphylococcus aureus (strain N315): ermA1, rRNA adenine N-6-methyltransferase (P0A0H2)
- Staphylococcus epidermidis: ermM, rRNA adenine N-6-methyltransferase (P06572)
- Streptococcus pneumoniae: erm, rRNA adenine N-6-methyltransferase (P21236)
- Streptococcus sanguinis: rRNA adenine N-6-methyltransferase (P06573)
- Streptomyces fradiae (Streptomyces roseoflavus): ermSF, rRNA adenine N-6-methyltransferase (P45439)

Literature: PMID:2492520, PMID:10366505, PMID:9585521, PMID:12907737, PMID:7543473
